NikR - Enterobacteriales
Enterobacteriales, RegPrecise 3

Biological process: Nickel homeostasis
Effector: Nickel ion, (Ni2+)
Regulator family: NikR
Regulator type: Transcription factor
Regulation mode: repressor
Genomes: Salmonella typhimurium LT2 (6 genes); Klebsiella pneumoniae subsp. pneumoniae MGH 78578 (6 genes); Citrobacter koseri ATCC BAA-895 (6 genes); Enterobacter sp. 638 (6 genes); Edwardsiella tarda EIB202 (11 genes); Escherichia coli str. K-12 substr. MG1655 (6 genes)
Most common sites: GTATGATGTTTTTAAAAGATCGTCATAC, GTGTGACGTTTTAATCAAATGATCATAC, GTATGATGAATCACTAAAATCGTCATAC, GTATGATGAATCTTTAGAATCGTCATAC, GTATGATGAATTATTAGAATCGTCACAC, GTATGCAGAATTTATAAAATCATCATAC

Regulated gene orthologs, most conserved first:
- nikA (nickel ABC transporter, periplasmic nickel-binding protein): 5 of 6 genomes (KPN_03850, CKO_04926, Ent638_1834, ETAE_1379, b3476)
- nikB (nickel transporter permease NikB): 5 of 6 genomes (KPN_03851, CKO_04927, Ent638_1835, ETAE_1378, b3477)
- nikC (nickel transporter permease NikC): 5 of 6 genomes (KPN_03852, CKO_04928, Ent638_1836, ETAE_1377, b3478)
- nikD (nickel transporter ATP-binding protein NikD): 5 of 6 genomes (KPN_03853, CKO_04929, Ent638_1837, ETAE_1376, b3479)
- nikE (nickel transporter ATP-binding protein NikE): 5 of 6 genomes (KPN_03854, CKO_04930, Ent638_1838, ETAE_1375, b3480)
- nikR (nickel responsive regulator): 4 of 6 genomes (KPN_03855, CKO_04931, Ent638_1839, b3481)
- yntA (predicted nickel ABC transporter, substrate-binding protein): 2 of 6 genomes (STM1255, ETAE_1580)
- yntB (predicted nickel ABC transporter, permease protein): 2 of 6 genomes (STM1256, ETAE_1579)
- yntC (predicted nickel ABC transporter, permease protein): 2 of 6 genomes (STM1257, ETAE_1578)
- yntD (predicted nickel ABC transporter, ATP-binding protein): 2 of 6 genomes (STM1258, ETAE_1577)
- yntE (predicted nickel ABC transporter, ATPase component): 2 of 6 genomes (STM1259, ETAE_1576)
- nxiA (high-affinity nickel-transporter): 2 of 6 genomes (STM2783, ETAE_2654)
